Ammonium Chloride
Sus scrofa, Comparative Toxicogenomics Database, MeSH D000643

Interactions in context:
- Ammonium Chloride inhibits the reaction [SOX5 protein inhibits the reaction [Warfarin results in increased expression of RUNX2 mRNA]] (PMID 34520801)
